A KEGG ortholog group

Reactions catalysed
* ATP + UTP + Ammonia <=> ADP + Orthophosphate + CTP (R00571)
* ATP + UTP + L-Glutamine + H2O <=> ADP + Orthophosphate + CTP + L-Glutamate (R00573)

Pathways
* Pyrimidine metabolism (map00240)
* Metabolic pathways (map01100)
* Nucleotide metabolism (map01232)
* Biosynthesis of cofactors (map01240)

Modules
* Pyrimidine ribonucleotide biosynthesis, UMP => UDP/UTP,CDP/CTP (M00052)

Diseases
* Combined immunodeficiency (H00093)

Functional classification
* Enzymes > 6. Ligases > 6.3  Forming carbon-nitrogen bonds > 6.3.4  Other carbon-nitrogen ligases > 6.3.4.2  CTP synthase (glutamine hydrolysing)

The ortholog described above: CTP synthase
KEGG ortholog K01937
Symbol: pyrG, CTPS
EC: 6.3.4.2

Genes in model organisms
* Homo sapiens (human): CTPS1, CTPS2
* Mus musculus (house mouse): Ctps1, Ctps2
* Drosophila melanogaster (fruit fly): Ctps
* Caenorhabditis elegans (nematode): ctps-1
* Saccharomyces cerevisiae (budding yeast): URA7, URA8
* Arabidopsis thaliana (thale cress): AT1G30820, AT2G34890, emb2742, AT4G02120, AT4G20320
* Escherichia coli K-12 MG1655: pyrG
* Bacillus subtilis subsp. subtilis 168: pyrG
* Rattus norvegicus (rat): Ctps1, Ctps2
* Danio rerio (zebrafish): ctps1a, ctps1b
* Schizosaccharomyces pombe (fission yeast): cts1
* Oryza sativa japonica (Japanese rice): 107275437, 4324172, 4326656, 4339675, 4352499
* Mycobacterium tuberculosis H37Rv: pyrG
* Pseudomonas aeruginosa PAO1: pyrG
* Synechocystis sp. PCC 6803: pyrG

Cross-references
* COG: COG0504
* GO: 0003883

References
* Wadskov-Hansen SL et al. Cloning and verification of the Lactococcus lactis pyrG gene and characterization of the gene product, CTP synthase. J Biol Chem 276:38002-9 (2001) doi:10.1074/jbc.M100531200
